Curated chemical-gene interactions, Comparative Toxicogenomics Database
Organism: Danio rerio

Effects on cell and tissue processes:
- [Chlorpyrifos results in decreased acetylcholine metabolic process] which results in increased abundance of the compound, in Body Regions (PMID 30612050)
- [N-(1,3-dimethylbutyl)-N'-phenyl-1,4-phenylenediamine affects acetylcholine metabolic process] which results in decreased abundance of the compound, in Brain (PMID 35588826)
- [O,O-diethyl O-3,5,6-trichloro-2-pyridyl phosphate affects acetylcholine metabolic process] which results in increased abundance of the compound, in Body Regions (PMID 33049267)
- [[chromic chloride results in increased abundance of Chromium] which affects lipid metabolic process] which results in increased abundance of the compound, in Embryo, Nonmammalian (PMID 36727205)
- [[Potassium Dichromate results in increased abundance of Chromium] which affects lipid metabolic process] which results in increased abundance of the compound, in Embryo, Nonmammalian (PMID 36727205)
- [Chlorpyrifos results in increased negative regulation of hydrolase activity] which results in decreased hydrolysis of the compound, in Embryo, Nonmammalian (PMID 29605586)
- [Acrylamide results in increased neurotransmitter metabolic process] which results in decreased abundance of the compound, in Brain (PMID 29784925)
- [N-(1,3-dimethylbutyl)-N'-phenyl-p-phenylenediamine quinone affects neurotransmitter metabolic process] which results in increased abundance of the compound (PMID 37406704)

Compound: Acetylcholine (MeSH D000109)
